Relations of Homo sapiens CLMN in Comparative Toxicogenomics Database, through Pathway Commons
Gene-to-gene relations here were derived automatically, often by joining two papers through a shared chemical. They need not mean that one gene acts on the other.

CLMN has its expression controlled by EGF [PMID 24758408]; INS [PMID 28628672]; NOG [PMID 27188386]; TGFB1 [PMID 30165855].
CLMN is affected by (-)-epigallocatechin 3-gallate [PMID 22079256]; 17beta-estradiol [PMID 19619570, 24758408, 26865669, 28711546, 30165855, 32145629]; 2,2',4,4'-Tetrabromodiphenyl ether [PMID 23146750]; 2,2',5,5'-tetrachlorobiphenyl [PMID 36804509]; 2,3,7,8-tetrachlorodibenzodioxine [PMID 19619570, 33387578]; 3-isobutyl-1-methyl-7H-xanthine [PMID 28628672]; 4,4'-sulfonyldiphenol [PMID 27685785, 28628672, 34186270]; Aflatoxin B2 alpha [PMID 30157460]; Arsenic [PMID 25304211]; Bisphenol B [PMID 34186270]; FR900359 [PMID 37730182]; actinomycin D [PMID 16688769]; aflatoxin B1 [PMID 20106945, 30157460]; all-trans-retinoic acid [PMID 16688769, 21934132, 23724009]; aristolochic acid A [PMID 33212167]; benzo[a]pyrene [PMID 20064835, 22228805, 22316170, 27901495, 30157460, 32234424]; benzo[e]pyrene [PMID 30157460]; bisphenol A [PMID 20170705, 25594700, 27685785, 28628672, 31601247, 34186270 and 1 more]; bisphenol F [PMID 31601247]; caffeine [PMID 35688186]; calcitriol [PMID 16002434, 21592394, 26485663]; chromium(6+) [PMID 30690063]; cisplatin [PMID 27392435]; copper(II) sulfate [PMID 19549813]; cyclosporin A [PMID 19770486, 20106945, 25562108].
CLMN is affected by dexamethasone [PMID 25047013, 28628672]; diethylstilbestrol [PMID 26865669]; dorsomorphin [PMID 27188386]; doxorubicin [PMID 29803840]; entinostat [PMID 27188386]; ethyl methanesulfonate [PMID 23649840]; fulvestrant [PMID 26865669, 31601247]; genistein [PMID 26865669]; hexestrol [PMID 26865669]; indometacin [PMID 28628672]; ketoconazole [PMID 26485663]; lead(0) [PMID 19921347]; mestranol [PMID 26865669]; methapyrilene [PMID 30157460]; methyl methanesulfonate [PMID 23649840]; methylmercury chloride [PMID 28001369]; nickel atom [PMID 24768652, 25583101]; paracetamol [PMID 21420995, 29067470]; phenylmercury acetate [PMID 26272509, 27188386]; potassium chromate [PMID 22079256, 22714537]; quercetin [PMID 21632981]; raloxifene hydrochloride [PMID 26865669]; silicon dioxide [PMID 25895662]; sodium arsenite [PMID 24516582, 29301061, 34032870, 37682722]; sodium dodecyl sulfate [PMID 31734321].
CLMN is affected by testosterone [PMID 21592394]; trichostatin A [PMID 24935251, 28542535]; tris(2-butoxyethyl) phosphate [PMID 29024780]; valproic acid [PMID 19101580, 24935251, 25979313, 29154799].